G protein-coupled receptor 63
KEGG ortholog K04321
Symbol: GPR63

Functional classification:
- KEGG Orthology (KO) > Brite Hierarchies > Protein families: signaling and cellular processes > G protein-coupled receptors
- G protein-coupled receptors > Rhodopsin family > Others > Orphan GPCRs / unclassified GPCRs

Genes in model organisms:
- Homo sapiens (human): GPR63
- Mus musculus (house mouse): Gpr63
- Rattus norvegicus (rat): Gpr63
- Danio rerio (zebrafish): gpr63

References:
- Lee DK et al. Identification of four novel human G protein-coupled receptors expressed in the brain. Brain Res Mol Brain Res 86:13-22 (2001) PMID:11165367
